Organism: Escherichia coli K-12 MG1655
General function: transmembrane transport

## Gene Ontology
Function: ATP-binding cassette (ABC) transporter complex; ATPase activity, coupled to movement of substances; metabolic process; microcin transport; transmembrane transport

Protein: Uncharacterized protein YejA (yejA, b2177, UniProt P33913)